# HECTD1
Type: protein
Organism: Homo sapiens
Identifier: Q9ULT8
Protein name: E3 ubiquitin-protein ligase HECTD1

Curated causal relations that act on it:
Ub:E2 (complex: E2 conjugating enzyme, Ubiquitin) up-regulates the activity of HECTD1 by ubiquitination.
  Evidence (PMID 34199813; Homo sapiens): The ubiquitination process is mediated sequentially by three classes of enzymes consisting of a Ub-activating enzyme E1, a Ub-conjugating enzyme E2, and a Ub ligase E3. Ub is first activated by E1 in an adenosine 5′-triphosphate (ATP)-dependent manner t